MNXR99352: Beta oxidation of long chain fatty acid

Reaction: NADH (MNXM10) + acetyl-CoA (MNXM1104266) + (5Z,8Z,11Z,14Z,17Z)-eicosapentaenoyl-CoA (MNXM1105681) + H(+) (MNXM1) + H2O2 (MNXM732620) = (4Z,7Z,10Z,13Z,16Z)-docosapentaenoyl-CoA (MNXM1106061) + CoA (MNXM727276) + O2 (MNXM735438) + NAD(+) (MNXM8) + H2O (WATER)
Mass and charge balanced.

The same reaction in each source database:
- BiGG FAOXC2252053m (Beta oxidation of long chain fatty acid): Acetyl-CoA + Hydrogen peroxide + H+ + Nicotinamide adenine dinucleotide - reduced + Timnodonyl coenzyme A = Coenzyme A + H2O H2O + Nicotinamide adenine dinucleotide + O2 O2 + Docosa-4,7,10,13,16-pentaenoyl coenzyme A
- BiGG FAOXC2252053x (Beta oxidation of long chain fatty acid): Acetyl-CoA + Hydrogen peroxide + H+ + Nicotinamide adenine dinucleotide - reduced + Timnodonyl coenzyme A = Coenzyme A + H2O H2O + Nicotinamide adenine dinucleotide + O2 O2 + Docosa-4,7,10,13,16-pentaenoyl coenzyme A
- VMH FAOXC2252053m: Water + O2 + Nicotinamide adenine dinucleotide + Coenzyme A + docosa-4,7,10,13,16-pentaenoyl coenzyme A => h + Nicotinamide adenine dinucleotide - reduced + Acetyl-CoA + Hydrogen peroxide + timnodonyl coenzyme A
- VMH FAOXC2252053x: Nicotinamide adenine dinucleotide + Coenzyme A + O2 + Water + docosa-4,7,10,13,16-pentaenoyl coenzyme A => h + Nicotinamide adenine dinucleotide - reduced + Acetyl-CoA + Hydrogen peroxide + timnodonyl coenzyme A
